Organism: Saccharomyces cerevisiae S288C
Source: YHTP2008, clusters from affinity purification and mass spectrometry

Subunits:
1. BUD3
2. IMG1
3. IMG2
4. MHR1
5. MRP20
6. MRP49
7. MRP7
8. MRPL1
9. MRPL10
10. MRPL13
11. MRPL16
12. MRPL17
13. MRPL19
14. MRPL20
15. MRPL22
16. MRPL23
17. MRPL24
18. MRPL25
19. MRPL27
20. MRPL28
21. MRPL3
22. MRPL35
23. MRPL36
24. MRPL39
25. MRPL4
26. MRPL40
27. MRPL44
28. MRPL51
29. MRPL6
30. MRPL7
31. MRPL8
32. MRPL9
33. UGT51
34. YLR312WA
35. YML6
36. YMR098C
37. YPL183WA

Related known complex: mitochondrial ribosomal large subunit

Complex: High-throughput cluster 2